Pathway: selenocysteinyl-tRNA(Sec) biosynthesis
Organism: Thermotoga maritima (strain ATCC 43589 / DSM 3109 / JCM 10099 / NBRC 100826 / MSB8)

Class: Aminoacyl-tRNA biosynthesis

Sub-pathway: L-seryl-tRNA(Sec) from L-serine and tRNA(Sec)
Step 1 of 1: Serine--tRNA ligase, gene serS (TM_1379), UniProt Q9X199, EC 6.1.1.11
  tRNA(Ser) + L-serine + ATP = L-seryl-tRNA(Ser) + AMP + diphosphate + H(+) [RHEA:12292]
  tRNA(Sec) + L-serine + ATP = L-seryl-tRNA(Sec) + AMP + diphosphate + H(+) [RHEA:42580]
  Location: Cytoplasm
  Function: Catalyzes the attachment of serine to tRNA(Ser). Is also able to aminoacylate tRNA(Sec) with serine, to form the misacylated tRNA L-seryl-tRNA(Sec), which will be further converted into selenocysteinyl-tRNA(Sec).
  Evidence for the pathway: by sequence model
